Receptor: Nrp2+Plxna1
Organism: Mus musculus

Ligands in cell-cell communication lists:
- Sema3b (Semaphorin-3B): listed by CellChatDB v2, LIANA mouse consensus; SEMA3 signalling; secreted signaling; PMID 27533782
- Sema3c (Semaphorin-3C): listed by CellChatDB v2, LIANA mouse consensus; SEMA3 signalling; secreted signaling; PMID 27533782
- Sema3d (Semaphorin-3D): listed by CellChatDB v2, LIANA mouse consensus; SEMA3 signalling; secreted signaling; PMID 27533782
- Sema3f (Semaphorin-3F): listed by CellChatDB v2, LIANA mouse consensus; SEMA3 signalling; secreted signaling; PMID 27533782
- Sema3g (Semaphorin-3G): listed by CellChatDB v2, LIANA mouse consensus; SEMA3 signalling; secreted signaling; PMID 27533782